MNXR170243: reaction in the MetaNetX namespace

Reaction: CDP-choline (MNXM1103046) + 1-hexadecanoyl-2-(9Z-octadecenoyl)-sn-glycerol (MNXM32795) = CMP (MNXM1103302) + 1-hexadecanoyl-2-(9Z-octadecenoyl)-sn-glycero-3-phosphocholine (MNXM1108429) + H(+) (MNXM1)
Mass and charge balanced.
Compounds:
- CDP-choline (MNXM1103046; chebi:58779), C14H25N4O11P2, charge -1, SMILES C[N+](C)(C)CCOP(=O)([O-])OP(=O)([O-])OC[C@H]1O[C@@H](N2C=CC(N)=NC2=O)[C@H](O)[C@@H]1O
- 1-hexadecanoyl-2-(9Z-octadecenoyl)-sn-glycerol (MNXM32795; chebi:75466), C37H70O5, charge 0, SMILES CCCCCCCC/C=C\CCCCCCCC(=O)O[C@@H](CO)COC(=O)CCCCCCCCCCCCCCC
- CMP (MNXM1103302; chebi:60377), C9H12N3O8P, charge -2, SMILES NC1=NC(=O)N([C@@H]2O[C@H](COP(=O)([O-])[O-])[C@@H](O)[C@H]2O)C=C1
- 1-hexadecanoyl-2-(9Z-octadecenoyl)-sn-glycero-3-phosphocholine (MNXM1108429; chebi:73001), C42H82NO8P, charge 0, SMILES CCCCCCCC/C=C\CCCCCCCC(=O)O[C@H](COC(=O)CCCCCCCCCCCCCCC)COP(=O)([O-])OCC[N+](C)(C)C
- H(+) (MNXM1; mnx:PROTON), H, charge 1, SMILES [H+]

The same reaction in each source database:
- Rhea 54244: 1-hexadecanoyl-2-(9Z-octadecenoyl)-sn-glycerol + CDP-choline = 1-hexadecanoyl-2-(9Z-octadecenoyl)-sn-glycero-3-phosphocholine + CMP + H(+)
